Data on one enzyme class from the literature (BRENDA) (part 1 of 2)

Natural substrates and products:
- 2,5-dioxopentanoate + NAD(P)+ + H2O -> 2-oxoglutarate + NAD(P)H; Pseudomonas fluorescens, Sinorhizobium meliloti, Bradyrhizobium japonicum, Rhizobium sp., Rhizobium leguminosarum, Bradyrhizobium sp., Rhizobium sp. NGR234, Pseudomonas sp. [Schimz 1975, Dilworth 1986, Adams 1967]
- 2,5-dioxopentanoate + NADP+ + H2O -> 2-oxoglutarate + NADPH + 2 H+ (the enzyme is involved in the conversion of D-arabinose into the tricarboxylic acid cycle intermediate 2-oxoglutarate via the pentose oxidation pathway); Saccharolobus solfataricus, Saccharolobus solfataricus P2 [Brouns 2006]
- 2-oxoglutaric semialdehyde + NAD(P)+ + H2O -> 2-oxoglutarate + NAD(P)H + H+; Azospirillum brasilense [Park 2017]
- 2-oxoglutaric semialdehyde + NAD+ + H2O -> 2-oxoglutarate + NADH + H+; Azospirillum brasilense [Son 2017]
- succinate semialdehyde + NAD+ + H2O -> succinate + NADH + H+ (activity of EC 1.2.1.24); Azospirillum brasilense [Park 2017, Son 2017]

Substrates and products:
- substrate and cofactor binding structures analysis, overview. The enzyme shows poor activity with NADP+ as a cofactor; Azospirillum brasilense [Son 2017]
- 2,5-dioxopentanoate + NAD+ + H2O <=> 2-oxoglutarate + NADH + H+; Pseudomonas sp., Bacillus subtilis, Azospirillum brasilense, Azospirillum brasilense ATCC 29145, Acinetobacter baylyi [Adams 1967, Watanabe 2007, Aghaie 2008]
- 2,5-dioxopentanoate + NADP+ + H2O -> 2-oxoglutarate + NADPH + 2 H+; Saccharolobus solfataricus, Saccharolobus solfataricus P2 [Brouns 2006]
- 2,5-dioxopentanoate + NADP+ + H2O -> 2-oxoglutarate + NADPH + 2 H+ (the enzyme is specific for NADP+); Saccharolobus solfataricus, Saccharolobus solfataricus P2 [Nunn 2010]
- 3-hydroxypropionaldehyde + NAD+ -> 3-hydroxypropionate + NADH + H+; Azospirillum brasilense [Park 2017, Son 2017]
- 3-hydroxypropionaldehyde + NADP+ -> 3-hydroxypropionate + NADPH + H+ (very low activity); Azospirillum brasilense [Park 2017]
- acetaldehyde + NAD(P)+ + H2O -> acetate + NAD(P)H + H+; Acinetobacter baylyi [Aghaie 2008]
- alpha-ketoglutaric semialdehyde + NAD(P)+ + H2O -> alpha-ketoglutarate + NAD(P)H + H+; Bacillus subtilis, Azospirillum brasilense, Azospirillum brasilense ATCC 29145, Acinetobacter baylyi [Watanabe 2007, Aghaie 2008]
- alpha-ketoglutaric semialdehyde + NADP+ + H2O -> alpha-ketoglutarate + NADPH + H+; Pseudomonas putida [Aghaie 2008]
- butyraldehyde + NAD(P)+ + H2O -> n-butanoate + NAD(P)H + H+; Bacillus subtilis [Watanabe 2007]
- butyraldehyde + NAD+ -> butanoate + NADH + H+; Azospirillum brasilense [Park 2017]
- DL-glyceraldehyde + NADP+ + H2O -> glycerate + NADPH + H+; Saccharolobus solfataricus, Saccharolobus solfataricus P2 [Brouns 2006]
- DL-glyceraldehyde + NADP+ + H2O -> glycerate + NADPH + H+ (the enzyme is specific for NADP+); Saccharolobus solfataricus, Saccharolobus solfataricus P2 [Nunn 2010]
- glutaraldehyde + NAD(P)+ + H2O -> glutarate + NAD(P)H + H+; Acinetobacter baylyi [Aghaie 2008]
- glutaric semialdehyde + NADP+ + H2O -> glutarate + NADPH; Pseudomonas sp. [Adams 1967]
- glycolaldehyde + NADP+ + H2O -> glycolate + NADPH + H+; Saccharolobus solfataricus, Saccharolobus solfataricus P2 [Brouns 2006]
- glycolaldehyde + NADP+ + H2O -> glycolate + NADPH + H+ (the enzyme is specific for NADP+); Saccharolobus solfataricus, Saccharolobus solfataricus P2 [Nunn 2010]
- heptaldehyde + NAD(P)+ + H2O -> n-heptanoate + NAD(P)H + H+; Bacillus subtilis [Watanabe 2007]
- hexaldehyde + NAD+ -> hexanoate + NADH + H+; Azospirillum brasilense [Park 2017]
- hexylaldehyde + NAD(P)+ + H2O -> n-hexanoate + NAD(P)H + H+; Bacillus subtilis [Watanabe 2007]
- octylaldehyde + NAD(P)+ + H2O -> n-octanoate + NAD(P)H + H+; Bacillus subtilis [Watanabe 2007]
- propanal + NAD(P)+ + H2O -> propionate + NAD(P)H + H+; Acinetobacter baylyi [Aghaie 2008]
- propionaldehyde + NAD(P)+ + H2O -> propionate + NAD(P)H + H+; Bacillus subtilis [Watanabe 2007]
- propionaldehyde + NAD+ -> propionate + NADH + H+; Azospirillum brasilense [Park 2017]
- succinate semialdehyde + NAD(P)+ + H2O -> ? + NAD(P)H + H+; Acinetobacter baylyi [Aghaie 2008]
- valeraldehyde + NAD(P)+ + H2O -> n-pentanoate + NAD(P)H + H+; Bacillus subtilis [Watanabe 2007]
- valeraldehyde + NAD+ -> valerate + NADH + H+; Azospirillum brasilense [Park 2017]

Cofactors:
- NAD+; Bacillus subtilis, Azospirillum brasilense, Acinetobacter baylyi [Watanabe 2007, Aghaie 2008]
- NAD+ (NAD+-enzyme binding mode and structure, overview. The NAD+-binding pocket is constituted by seven loops (beta7-alpha4, beta8-alpha5, beta10-alpha7, beta11-beta12, alpha8-beta13, alpha9-alpha10, and alpha11-beta16) and four alpha-helices (alpha4, alpha6, alpha7, and alpha10). The adenine ring is stabilized in the hydrophobic pocket that is formed by Phe151, Pro211, Ala212, Phe229, Val235 and Leu239, and a hydrogen bond with Ser215 also contributes to the binding of the ring. Residues Lys178, Glu181, and Pro211 constitute a suitable space for binding of the ribose ring, and stabilize the 2'-hydroxyl-group of the ring. The formation of the ribose ring binding site does not seem to be large enough to accommodate the phosphorylated ribose ring. Therefore the enzyme shows poor activity with NADP+ as a cofactor. The diphosphate moiety is stabilized by residues Asn331, Arg333, and Arg334 through directly and water-mediated hydrogen bond networks. Residues Arg334 and Glu384 stabilize the ribose moiety of NAD+, and the nicotinamide ring is stabilized by residues Gln160 and Glu253 by hydrogen bonding); Azospirillum brasilense [Son 2017]
- NAD+ (no significant preference between NAD+ and NADP+ in activity); Azospirillum brasilense [Watanabe 2007]
- NAD+ (prefered cofactor of KGSADH-II); Azospirillum brasilense [Watanabe 2007]
- NAD+ (preferred cofactor, residues chosen for generating the NAD+ binding pocket library are shown using the crystal structure of KGSADH complexed with NAD+ (PDB ID 5X5U), overview); Azospirillum brasilense [Park 2017]
- NADP+; Bacillus subtilis, Azospirillum brasilense, Pseudomonas putida, Saccharolobus solfataricus [Watanabe 2007, Aghaie 2008, Brouns 2006]
- NADP+ (alpha-KGSA dehydrogenase is an NADP+-preferring enzyme, since it is 58times more efficient with NADP+ than with NAD+); Acinetobacter baylyi [Aghaie 2008]
- NADP+ (low activity with 3-HPA); Azospirillum brasilense [Park 2017]
- NADP+ (prefered cofactor of KGSADH-III); Azospirillum brasilense [Watanabe 2007]
- NADP+ (the enzyme is specific for NADP+); Saccharolobus solfataricus [Nunn 2010]
- NADP+ (the enzyme shows poor activity with NADP+ as a cofactor); Azospirillum brasilense [Son 2017]

Metals and ions:
- Mg2+ (activates); Azospirillum brasilense [Son 2017]

Activators (+):
- D-galactarate (induces KGSADH-II); Azospirillum brasilense [Watanabe 2007]
- D-glucarate (induces KGSADH-II); Azospirillum brasilense [Watanabe 2007]
- hydroxy-L-proline (induces KGSADH-III); Azospirillum brasilense [Watanabe 2007]
- L-arabinose (induces KGSADH-I); Azospirillum brasilense [Watanabe 2007]
- NADP+ (the enzyme prefers NADP+ over NAD+); Saccharolobus solfataricus [Brouns 2006]

Inhibitors (-):
- no inhibitory effect with alpha-ketoglutarate or glutamate; Acinetobacter baylyi [Aghaie 2008]
- 4-Hydroxy-alpha-ketoglutaric semialdehyde; Pseudomonas sp. [Adams 1967]
- NADH; Azospirillum brasilense [Park 2017]

KM:
- 0.0065 mM for alpha-Ketoglutaric semialdehyde (with NAD+ as cofactor); Azospirillum brasilense [Watanabe 2007]
- 0.0075 mM for alpha-Ketoglutaric semialdehyde (with NADP+ as cofactor); Azospirillum brasilense [Watanabe 2007]
- 0.011 mM for alpha-Ketoglutaric semialdehyde (with NADP+ as cofactor); Azospirillum brasilense [Watanabe 2007]
- 0.014 mM for alpha-Ketoglutaric semialdehyde; Pseudomonas putida [Aghaie 2008]
- 0.0149 mM for NADP+; Azospirillum brasilense [Watanabe 2007]
- 0.015 mM for NADP+; Acinetobacter baylyi [Aghaie 2008]
- 0.016 mM for Glutaric semialdehyde; Pseudomonas sp. [Adams 1967]
- 0.0246 mM for alpha-Ketoglutaric semialdehyde (with NAD+ as cofactor); Azospirillum brasilense [Watanabe 2007]
- 0.025 mM for NAD+ (pH 8.0, 25°C, recombinant mutant R334Q/A337R/A442P/P444T); Azospirillum brasilense [Park 2017]
- 0.033 mM for NAD+ (pH 8.0, 25°C, recombinant mutant A110S/K273A/R334Q/A337R/A442P/P444T); Azospirillum brasilense [Park 2017]
- 0.0352 mM for Octylaldehyde; Bacillus subtilis [Watanabe 2007]
- 0.037 mM for NAD+ (pH 8.0, 25°C, recombinant mutant K273A/R334Q/A337R/A442P/T443E/P444A); Azospirillum brasilense [Park 2017]
- 0.0393 mM for heptaldehyde; Bacillus subtilis [Watanabe 2007]
- 0.044 mM for NAD+ (pH 8.0, 25°C, recombinant mutant R334Q/A337R); Azospirillum brasilense [Park 2017]
- 0.05-0.1 mM for 2,5-dioxopentanoate; Pseudomonas sp. [Adams 1967]
- 0.0622 mM for NADP+; Azospirillum brasilense [Watanabe 2007]
- 0.0814 mM for hexylaldehyde; Bacillus subtilis [Watanabe 2007]
- 0.094 mM for alpha-Ketoglutaric semialdehyde (with NADP+ as cofactor); Bacillus subtilis [Watanabe 2007]
- 0.1 mM for Glutaraldehyde (with NADP+ as cofactor); Acinetobacter baylyi [Aghaie 2008]
- 0.1 mM for NADP+; Pseudomonas sp. [Adams 1967]
- 0.1169 mM for NAD+; Azospirillum brasilense [Watanabe 2007]
- 0.145 mM for Valeraldehyde; Bacillus subtilis [Watanabe 2007]
- 0.17 mM for 3-hydroxypropionaldehyde (pH 8.0, 25°C, recombinant mutant K273A/R334Q/A337R/A442P/T443E/P444A); Azospirillum brasilense [Park 2017]
- 0.17 mM for butylaldehyde; Bacillus subtilis [Watanabe 2007]
- 0.21 mM for NAD+ (pH 8.0, 25°C, recombinant wild-type enzyme); Azospirillum brasilense [Park 2017]
- 0.2599 mM for NAD+ (KGSADH-I); Azospirillum brasilense [Watanabe 2007]
- 0.27 mM for NAD+ (pH 8.0, 25°C, recombinant mutant A442P/P444T); Azospirillum brasilense [Park 2017]
- 0.27 mM for NAD+ (pH 8.0, 25°C, recombinant mutant K273A/A442P/T443E/P444A); Azospirillum brasilense [Park 2017]
- 0.28 mM for NAD+ (pH 8.0, 25°C, recombinant mutant A110S/K273A/A442P/P444T); Azospirillum brasilense [Park 2017]
- 0.29 mM for 3-hydroxypropionaldehyde (pH 8.0, 25°C, recombinant mutant R334Q/A337R/A442P/P444T); Azospirillum brasilense [Park 2017]
- 0.3 mM for propanal (with NADP+ as cofactor); Acinetobacter baylyi [Aghaie 2008]
- 0.31 mM for Glutaraldehyde (with NAD+ as cofactor); Acinetobacter baylyi [Aghaie 2008]
- 0.37 mM for glycolaldehyde (pH 6.0, 70°C, native enzyme form xylose-grown cells); Saccharolobus solfataricus [Nunn 2010]
- 0.43 mM for 3-hydroxypropionaldehyde (pH 8.0, 25°C, recombinant mutant A110S/K273A/R334Q/A337R/A442P/P444T); Azospirillum brasilense [Park 2017]
- 0.45 mM for succinate semialdehyde (with NAD+ as cofactor); Acinetobacter baylyi [Aghaie 2008]
- 0.54 mM for NADP+ (pH 8.0, 25°C, recombinant mutant R334Q/A337R/A442P/P444T); Azospirillum brasilense [Park 2017]
- 0.55 mM for 3-hydroxypropionaldehyde (pH 8.0, 25°C, recombinant mutant R334Q/A337R); Azospirillum brasilense [Park 2017]
- 0.5569 mM for alpha-Ketoglutaric semialdehyde (with NAD+ as cofactor); Bacillus subtilis [Watanabe 2007]
- 0.5569 mM for NAD+; Pseudomonas sp. [Adams 1967]
- 0.66 mM for NADP+ (pH 8.0, 25°C, recombinant mutant K273A/R334Q/A337R/A442P/T443E/P444A); Azospirillum brasilense [Park 2017]
- 0.7 mM for NADP+ (pH 8.0, 25°C, recombinant mutant A110S/K273A/R334Q/A337R/A442P/P444T); Azospirillum brasilense [Park 2017]
- 0.74 mM for NAD+; Bacillus subtilis [Watanabe 2007]
- 0.78 mM for 3-hydroxypropionaldehyde (pH 8.0, 25°C, recombinant mutant K273A/A442P/T443E/P444A); Azospirillum brasilense [Park 2017]
- 0.81 mM for NADP+ (pH 8.0, 25°C, recombinant mutant R334Q/A337R); Azospirillum brasilense [Park 2017]
- 0.87 mM for NAD+; Acinetobacter baylyi [Aghaie 2008]
- 1.05 mM for propanal (with NAD+ as cofactor); Acinetobacter baylyi [Aghaie 2008]
- 1.08 mM for NADP+; Bacillus subtilis [Watanabe 2007]
- 1.136 mM for NAD+; Azospirillum brasilense [Watanabe 2007]
- 1.4 mM for 3-hydroxypropionaldehyde (pH 8.0, 25°C, recombinant mutant A442P/P444T); Azospirillum brasilense [Park 2017]
- 1.46 mM for propionaldehyde; Bacillus subtilis [Watanabe 2007]
- 1.6 mM for 3-hydroxypropionaldehyde (pH 8.0, 25°C, recombinant wild-type enzyme); Azospirillum brasilense [Park 2017]
- 1.66 mM for succinate semialdehyde (with NADP+ as cofactor); Acinetobacter baylyi [Aghaie 2008]
- 2.2 mM for 3-hydroxypropionaldehyde (pH 8.0, 25°C, recombinant mutant A110S/K273A/A442P/P444T); Azospirillum brasilense [Park 2017]
- 2.3 mM for NADP+ (pH 8.0, 25°C, recombinant wild-type enzyme); Azospirillum brasilense [Park 2017]
- 2.427 mM for NADP+ (KGSADH-I); Azospirillum brasilense [Watanabe 2007]
- 3.9 mM for acetaldehyde (with NADP+ as cofactor); Acinetobacter baylyi [Aghaie 2008]

kcat:
- 0.05 s-1 for succinate semialdehyde (with NADP+ as cofactor); Acinetobacter baylyi [Aghaie 2008]
- 0.06 s-1 for succinate semialdehyde (with NAD+ as cofactor); Acinetobacter baylyi [Aghaie 2008]
- 0.41 s-1 for acetaldehyde (with NADP+ as cofactor); Acinetobacter baylyi [Aghaie 2008]
- 0.58 s-1 for propanal (with NADP+ as cofactor); Acinetobacter baylyi [Aghaie 2008]
- 0.65 s-1 for Glutaraldehyde (with NADP+ as cofactor); Acinetobacter baylyi [Aghaie 2008]
- 0.74 s-1 for NAD+; Bacillus subtilis [Watanabe 2007]
- 0.87 s-1 for heptaldehyde; Bacillus subtilis [Watanabe 2007]
- 0.97 s-1 for Octylaldehyde; Bacillus subtilis [Watanabe 2007]
- 1.08 s-1 for NADP+; Bacillus subtilis [Watanabe 2007]
- 1.12 s-1 for alpha-Ketoglutaric semialdehyde (with NAD+ as cofactor); Bacillus subtilis [Watanabe 2007]
- 1.29 s-1 for propionaldehyde; Bacillus subtilis [Watanabe 2007]
- 1.35 s-1 for butylaldehyde; Bacillus subtilis [Watanabe 2007]
- 1.47 s-1 for hexylaldehyde; Bacillus subtilis [Watanabe 2007]
- 10.2 s-1 for NADP+; Azospirillum brasilense [Watanabe 2007]
- 11 s-1 for 3-hydroxypropionaldehyde (pH 8.0, 25°C, recombinant mutant K273A/A442P/T443E/P444A); Azospirillum brasilense [Park 2017]
- 12 s-1 for 3-hydroxypropionaldehyde (pH 8.0, 25°C, recombinant mutant A442P/P444T); Azospirillum brasilense [Park 2017]
- 12 s-1 for NAD+ (pH 8.0, 25°C, recombinant wild-type enzyme); Azospirillum brasilense [Park 2017]
- 15 s-1 for 3-hydroxypropionaldehyde (pH 8.0, 25°C, recombinant mutant A110S/K273A/A442P/P444T); Azospirillum brasilense [Park 2017]
- 15 s-1 for 3-hydroxypropionaldehyde (pH 8.0, 25°C, recombinant wild-type enzyme); Azospirillum brasilense [Park 2017]
- 15.3 s-1 for NADP+; Azospirillum brasilense [Watanabe 2007]
- 15.4 s-1 for alpha-Ketoglutaric semialdehyde (with NADP+ as cofactor); Azospirillum brasilense [Watanabe 2007]
- 16.7 s-1 for NAD+ (KGSADH-I); Azospirillum brasilense [Watanabe 2007]
- 18 s-1 for NAD+ (pH 8.0, 25°C, recombinant mutant K273A/A442P/T443E/P444A); Azospirillum brasilense [Park 2017]
- 19 s-1 for NAD+ (pH 8.0, 25°C, recombinant mutant A110S/K273A/A442P/P444T); Azospirillum brasilense [Park 2017]
- 197 s-1 for alpha-Ketoglutaric semialdehyde; Pseudomonas putida [Aghaie 2008]
- 2.07 s-1 for propanal (with NAD+ as cofactor); Acinetobacter baylyi [Aghaie 2008]
- 2.1 s-1 for Valeraldehyde; Bacillus subtilis [Watanabe 2007]
- 2.75 s-1 for alpha-Ketoglutaric semialdehyde (with NADP+ as cofactor); Bacillus subtilis [Watanabe 2007]
- 20 s-1 for NAD+ (pH 8.0, 25°C, recombinant mutant A442P/P444T); Azospirillum brasilense [Park 2017]
- 21.3 s-1 for alpha-Ketoglutaric semialdehyde (with NAD+ as cofactor); Azospirillum brasilense [Watanabe 2007]
- 23 s-1 for alpha-Ketoglutaric semialdehyde (with NADP+ as cofactor); Azospirillum brasilense [Watanabe 2007]
- 35.5 s-1 for NAD+; Azospirillum brasilense [Watanabe 2007]
- 4 s-1 for NADP+ (pH 8.0, 25°C, recombinant mutant R334Q/A337R/A442P/P444T); Azospirillum brasilense [Park 2017]
- 4.13 s-1 for Glutaraldehyde (with NAD+ as cofactor); Acinetobacter baylyi [Aghaie 2008]
- 4.4 s-1 for NADP+ (pH 8.0, 25°C, recombinant mutant R334Q/A337R); Azospirillum brasilense [Park 2017]
- 4.5 s-1 for NADP+ (pH 8.0, 25°C, recombinant mutant K273A/R334Q/A337R/A442P/T443E/P444A); Azospirillum brasilense [Park 2017]
- 4.7 s-1 for NADP+ (pH 8.0, 25°C, recombinant mutant A110S/K273A/R334Q/A337R/A442P/P444T); Azospirillum brasilense [Park 2017]
- 4.8 s-1 for DL-glyceraldehyde (pH 7.5, 70°C); Saccharolobus solfataricus [Brouns 2006]
- 4.8 s-1 for NAD+ (pH 8.0, 25°C, recombinant mutant R334Q/A337R/A442P/P444T); Azospirillum brasilense [Park 2017]
- 5 s-1 for 3-hydroxypropionaldehyde (pH 8.0, 25°C, recombinant mutant R334Q/A337R/A442P/P444T); Azospirillum brasilense [Park 2017]
- 5.3 s-1 for glycolaldehyde (pH 7.5, 70°C); Saccharolobus solfataricus [Brouns 2006]
- 5.9 s-1 for NAD+ (pH 8.0, 25°C, recombinant mutant A110S/K273A/R334Q/A337R/A442P/P444T); Azospirillum brasilense [Park 2017]
- 52.3 s-1 for NAD+; Azospirillum brasilense [Watanabe 2007]
- 53.9 s-1 for alpha-Ketoglutaric semialdehyde (with NAD+ as cofactor); Azospirillum brasilense [Watanabe 2007]
- 55 s-1 for NADP+; Acinetobacter baylyi [Aghaie 2008]
- 57 s-1 for NAD+; Acinetobacter baylyi [Aghaie 2008]
- 6 s-1 for 3-hydroxypropionaldehyde (pH 8.0, 25°C, recombinant mutant K273A/R334Q/A337R/A442P/T443E/P444A); Azospirillum brasilense [Park 2017]
- 6.1 s-1 for NAD+ (pH 8.0, 25°C, recombinant mutant K273A/R334Q/A337R/A442P/T443E/P444A); Azospirillum brasilense [Park 2017]
- 6.7 s-1 for 3-hydroxypropionaldehyde (pH 8.0, 25°C, recombinant mutant A110S/K273A/R334Q/A337R/A442P/P444T); Azospirillum brasilense [Park 2017]
- 6.8 s-1 for 3-hydroxypropionaldehyde (pH 8.0, 25°C, recombinant mutant R334Q/A337R); Azospirillum brasilense [Park 2017]
- 7.9 s-1 for NAD+ (pH 8.0, 25°C, recombinant mutant R334Q/A337R); Azospirillum brasilense [Park 2017]
- 8.6 s-1 for 2,5-dioxopentanoate (pH 7.5, 70°C); Saccharolobus solfataricus [Brouns 2006]
- 8.6 s-1 for NADP+ (pH 8.0, 25°C, recombinant wild-type enzyme); Azospirillum brasilense [Park 2017]
- 9.86 s-1 for NADP+ (KGSADH-I); Azospirillum brasilense [Watanabe 2007]

kcat/KM:
- 0.74 mM-1 s-1 for NADP+ (pH 8.0, 25°C, recombinant mutant R334Q/A337R/A442P/P444T); Azospirillum brasilense [Park 2017]
- 12.364 mM-1 s-1 for 3-hydroxypropionaldehyde (pH 8.0, 25°C, recombinant mutant R334Q/A337R); Azospirillum brasilense [Park 2017]
- 14.103 mM-1 s-1 for 3-hydroxypropionaldehyde (pH 8.0, 25°C, recombinant mutant K273A/A442P/T443E/P444A); Azospirillum brasilense [Park 2017]
- 15.581 mM-1 s-1 for 3-hydroxypropionaldehyde (pH 8.0, 25°C, recombinant mutant A110S/K273A/R334Q/A337R/A442P/P444T); Azospirillum brasilense [Park 2017]
- 164.87 mM-1 s-1 for NAD+ (pH 8.0, 25°C, recombinant mutant K273A/R334Q/A337R/A442P/T443E/P444A); Azospirillum brasilense [Park 2017]
- 17.241 mM-1 s-1 for 3-hydroxypropionaldehyde (pH 8.0, 25°C, recombinant mutant R334Q/A337R/A442P/P444T); Azospirillum brasilense [Park 2017]
- 178.79 mM-1 s-1 for NAD+ (pH 8.0, 25°C, recombinant mutant A110S/K273A/R334Q/A337R/A442P/P444T); Azospirillum brasilense [Park 2017]
- 179.55 mM-1 s-1 for NAD+ (pH 8.0, 25°C, recombinant mutant R334Q/A337R); Azospirillum brasilense [Park 2017]
- 192 mM-1 s-1 for NAD+ (pH 8.0, 25°C, recombinant mutant R334Q/A337R/A442P/P444T); Azospirillum brasilense [Park 2017]
- 3.74 mM-1 s-1 for NADP+ (pH 8.0, 25°C, recombinant wild-type enzyme); Azospirillum brasilense [Park 2017]
- 35.294 mM-1 s-1 for 3-hydroxypropionaldehyde (pH 8.0, 25°C, recombinant mutant K273A/R334Q/A337R/A442P/T443E/P444A); Azospirillum brasilense [Park 2017]
- 5.43 mM-1 s-1 for NADP+ (pH 8.0, 25°C, recombinant mutant R334Q/A337R); Azospirillum brasilense [Park 2017]
- 57.14 mM-1 s-1 for NAD+ (pH 8.0, 25°C, recombinant wild-type enzyme); Azospirillum brasilense [Park 2017]
- 6.71 mM-1 s-1 for NADP+ (pH 8.0, 25°C, recombinant mutant A110S/K273A/R334Q/A337R/A442P/P444T); Azospirillum brasilense [Park 2017]
- 6.818 mM-1 s-1 for 3-hydroxypropionaldehyde (pH 8.0, 25°C, recombinant mutant A110S/K273A/A442P/P444T); Azospirillum brasilense [Park 2017]
- 6.82 mM-1 s-1 for NADP+ (pH 8.0, 25°C, recombinant mutant K273A/R334Q/A337R/A442P/T443E/P444A); Azospirillum brasilense [Park 2017]
- 66.67 mM-1 s-1 for NAD+ (pH 8.0, 25°C, recombinant mutant K273A/A442P/T443E/P444A); Azospirillum brasilense [Park 2017]
- 67.86 mM-1 s-1 for NAD+ (pH 8.0, 25°C, recombinant mutant A110S/K273A/A442P/P444T); Azospirillum brasilense [Park 2017]
- 74.07 mM-1 s-1 for NAD+ (pH 8.0, 25°C, recombinant mutant A442P/P444T); Azospirillum brasilense [Park 2017]
- 8.571 mM-1 s-1 for 3-hydroxypropionaldehyde (pH 8.0, 25°C, recombinant mutant A442P/P444T); Azospirillum brasilense [Park 2017]
- 9.375 mM-1 s-1 for 3-hydroxypropionaldehyde (pH 8.0, 25°C, recombinant wild-type enzyme); Azospirillum brasilense [Park 2017]

Specific activity:
- 53 µmol/min/mg; Pseudomonas sp. [Adams 1967]

Function:
- molecular docking simulations of AbKGSADH with 2-oxoglutaric semialdehyde (alpha-KGSA) and succinate semialdehyde (SSA). Molecular docking simulations reveal that these two substrates fit well into the somewhat positively charged substrate binding pocket. The aldehyde-groups of these substrates, which are the sites of enzyme reaction, are located in the same place around the catalytic residues. The aldehyde-group of alpha-KGSA is stabilized by Gln160 and Arg163 through hydrogen bonds, and two catalytic residues, Glu253 and Cys287, also assist the binding of the molecule. The 4'-oxo-group of alpha-KGSA is stabilized by hydrogen bonds with Arg281, and the carboxyl-group of the molecule is stabilized by Glu106 and Gln160. The substrate binding pocket is also formed by several hydrophobic residues, such as Phe156, Val286, Ile288, Pro444, and Phe450, which seem to contribute to the stabilization of the hydrophobic part of alpha-KGSA. The binding of SSA is similar to that of alpha-KGSA, however, the stabilization of the carboxyl-group of SSA is quite different. Arg281, a residue that is involved in the stabilization of the 4'-oxo-group of alpha-KGSA, forms a hydrogen bond with the carboxyl-group of SSA instead. These observations explain how AbKGSADH can accommodate both alpha-KGSA and SSA as real substrates; Azospirillum brasilense [Son 2017]
- residues E253 and C287 are predicted as the catalytic residues; Azospirillum brasilense [Park 2017]
- malfunction (low ALDH activity has been reported to cause intracellular accumulation of highly toxic 3-hydroxypropionaldehyde (3-HPA) seriously hampering the cell growth); Azospirillum brasilense [Son 2017]
- metabolism (3-hydroxypropionate biosynthesis pathway from glycerol involves enzymes coenzyme B12-dependent glycerol dehydratase (DhaB) and aldehyde dehydrogenase (ALDH), overview. alpa-Ketoglutarate-semialdehyde dehydrogenase from Azospirillum basilensis (AbKGSADH) can catalyze the ALDH reaction forming 3-hydroxypropionate); Azospirillum brasilense [Son 2017]
- physiological function (alpa-ketoglutarate-semialdehyde dehydrogenase from Azospirillum basilensis (AbKGSADH) can catalyze the ALDH reaction forming 3-hydroxypropionate, but it is not its physiological substrate); Azospirillum brasilense [Son 2017]

Source tissue:
- culture condition:xylose-grown cell; Saccharolobus solfataricus [Nunn 2010]

Variants:
- alpha-KGSA dehydrogenase activity in cell extracts from the mutant DELTAACIAD0131 grown on succinate as the sole carbon source is undetectable; Acinetobacter baylyi [Aghaie 2008]
- engineering of alpha-ketoglutaric semialdehyde dehydrogenase (KGSADH) from Azospirillum brasilense for prodduction of 3-hydroxypropanoate (HP) from 3-hydroxypropionaldehyde (3-HPA). A directed evolutionary strategy is adopted as the engineering approach for modifying the substrate-binding sites of KGSADH. The residues in the binding sites for the substrates, 3-HPA and NAD+, are randomized, and the resulting libraries are screened for higher activity. Isolated KGSADH variants have significantly lower Km values for both the substrates. The enzymes also show higher substrate specificities for aldehyde and NAD+, less inhibition by NADH, and greater resistance to inactivation by 3-HPA than the wild-type enzyme. A recombinant Pseudomonas denitrificans strain expressing one of the engineered KGSADH variants exhibits less accumulation of 3-HPA, decreased levels of inactivation of the enzymes, and higher cell growth than that expressing the wild-type KGSADH. The flask culture of the Pseudomonas denitrificans strain with the mutant KGSADH results in about 40% increase of 3-HP titer (53 mM) compared with that using the wild-type enzyme (37 mM). Mutant structure modeling, overview; Azospirillum brasilense [Park 2017]
- A110S/K273A/A442P/P444T (random mutagenesis, the mutant shows reduced activity with 3-hydroxypropionaldehyde and altered cofactor kinetics compared to the wild-type enzyme, no activity with NADP+); Azospirillum brasilense [Park 2017]
- A110S/K273A/R334Q/A337R/A442P/P444T (random mutagenesis, the mutant shows increased activity with 3-hydroxypropionaldehyde and altered cofactor kinetics compared to the wild-type enzyme); Azospirillum brasilense [Park 2017]
- A442P/P444T (random mutagenesis, the mutant shows reduced activity with 3-hydroxypropionaldehyde and altered cofactor kinetics compared to the wild-type enzyme, no activity with NADP+); Azospirillum brasilense [Park 2017]
- C287A (site-directed mutagenesis, the mutant is almost inactive); Azospirillum brasilense [Son 2017]
- E253A (site-directed mutagenesis, the mutant is almost inactive); Azospirillum brasilense [Son 2017]
- F156A (site-directed mutagenesis, the mutant is almost inactive); Azospirillum brasilense [Son 2017]
- F450A (site-directed mutagenesis, the mutant is almost inactive); Azospirillum brasilense [Son 2017]
- I288A (site-directed mutagenesis, the mutant is almost inactive); Azospirillum brasilense [Son 2017]
- K273A/A442P/T443E/P444A (random mutagenesis, the mutant shows increased activity with 3-hydroxypropionaldehyde and altered cofactor kinetics compared to the wild-type enzyme, no activity with NADP+); Azospirillum brasilense [Park 2017]
- K273A/R334Q/A337R/A442P/T443E/P444A (random mutagenesis, the mutant shows strongly increased activity with 3-hydroxypropionaldehyde and altered cofactor kinetics compared to the wild-type enzyme); Azospirillum brasilense [Park 2017]
- N159A (site-directed mutagenesis, the mutant shows 50% increased activity compared to wild-type enzyme); Azospirillum brasilense [Son 2017]
- Q160A (site-directed mutagenesis, the mutant shows 30% increased activity compared to wild-type enzyme); Azospirillum brasilense [Son 2017]
- R163A (site-directed mutagenesis, the mutant shows 10% reduced activity compared to wild-type enzyme); Azospirillum brasilense [Son 2017]
- R334Q/A337R (random mutagenesis, the mutant shows increased activity with 3-hydroxypropionaldehyde and altered cofactor kinetics compared to the wild-type enzyme); Azospirillum brasilense [Park 2017]
- R334Q/A337R/A442P/P444T (random mutagenesis, the mutant shows increased activity with 3-hydroxypropionaldehyde and altered cofactor kinetics compared to the wild-type enzyme); Azospirillum brasilense [Park 2017]
- V286A (site-directed mutagenesis, the mutant shows 50% reduced activity compared to wild-type enzyme); Azospirillum brasilense [Son 2017]

Subunits:
- dimer (2 * 57000 or 2 * 54351, gel filtration); Azospirillum brasilense [Watanabe 2007]
- dimer (2 * 57000 or 2 * 55185, gel filtration); Azospirillum brasilense [Watanabe 2007]
- homodimer (2 * 62000, SDS-PAGE); Acinetobacter baylyi [Aghaie 2008]
- tetramer (4 * 52290, calculated from sequence); Saccharolobus solfataricus [Brouns 2006]
- tetramer (although there are two AbKGSADH molecules in the asymmetric unit of our present structures, the tetrameric structure can be easily generated by one of the two folds from the P4322 crystallographic symmetry operation, structure modeling, overview. The monomeric structure of AbKGSADH consists of three domains: two core domains and one oligomerization domain (OGD). The core domains consist of the N-terminal domain (NTD) (Met1-Arg123 and Val145-Leu253) and the C-terminal domain (CTD) (Gly254-Pro469). The NTD is composed of seven alpha-helices (alpha1-alpha7) and nine beta-strands (beta1-beta4 and beta7-beta11), and forms the NAD(P)-binding Rossmann fold, where seven beta-strands (beta1-beta2 and beta7-beta11) form a large beta-sheet packed in the middle of the domain and other two beta-strands (beta3-beta4) are located on the surface of the domain. The three alpha-helices (alpha1, alpha6 and alpha7) and the four alpha-helices (alpha2-alpha5) occupy both sides of the central beta-sheet. The CTD consists of seven alpha-helices (alpha8-alpha14) and seven beta-strands (beta12-beta18). Seven beta-strands are also packed as a large beta-sheet in the middle of the domain. Six alpha-helices surround the central beta-sheet and one alpha-helix (alpha14) is located between the NTD and the OGD. The OGD (Val124-Pro144 and Tyr470-Val481) has two long beta-strands (beta6 and beta19) and one short beta-strand (beta5), which are packed in a line and protrude from the NTD); Azospirillum brasilense [Son 2017]
- tetramer (gel filtration); Bacillus subtilis, Azospirillum brasilense [Watanabe 2007]

Enzyme: EC 1.2.1.26: 2,5-dioxovalerate dehydrogenase.
Synonyms: 2-oxoglutarate semialdehyde dehydrogenase, alpha-ketoglutarate semialdehyde dehydrogenase, alpha-ketoglutaric semialdehyde dehydrogenase, alpha-KGSA dehydrogenase, alphaKGSA dehydrogenase, alphaKGSADH, DopDH, KGSADH, KGSADH-I, KGSADH-II, KGSADH-III, SSO3117, ycbD protein
BRENDA pathways: Entner Doudoroff pathway; acetate fermentation; degradation of pentoses; glutamate and glutamine metabolism; octane oxidation; propanol degradation
KEGG pathways: Alanine, aspartate and glutamate metabolism; Ascorbate and aldarate metabolism; Biosynthesis of secondary metabolites; Butanoate metabolism; Glycolysis / Gluconeogenesis; Microbial metabolism in diverse environments; Nicotinate and nicotinamide metabolism; Pentose and glucuronate interconversions; Pyruvate metabolism; Tyrosine metabolism
MetaCyc pathways: 4-aminobutanoate degradation I; 4-aminobutanoate degradation II; 4-aminobutanoate degradation III; 4-aminobutanoate degradation IV; 4-hydroxyphenylacetate degradation; D-arabinose degradation III; D-galactarate degradation II; D-galacturonate degradation II; D-glucarate degradation II; D-glucuronate degradation II; D-xylose degradation III; D-xylose degradation V; GABA shunt I; GABA shunt II; L-arabinose degradation III; L-lyxonate degradation; N-methylpyrrolidone degradation; TCA cycle IV (2-oxoglutarate decarboxylase); cytosolic NADPH production (yeast); ethanol degradation II; ethanol degradation III; ethanol degradation IV; hypotaurine degradation; isopropylamine degradation; nicotine degradation I (pyridine pathway); nicotine degradation II (pyrrolidine pathway); octane oxidation; pyruvate fermentation to acetate VIII; trans-4-hydroxy-L-proline degradation II
Protein:
- Pseudomonas fluorescens, Bradyrhizobium japonicum, Bradyrhizobium sp., Rhizobium leguminosarum, Rhizobium sp., Sinorhizobium meliloti, Pseudomonas sp., Bacillus subtilis [Schimz 1975, Dilworth 1986, Adams 1967, Watanabe 2007]
- ACIAD0131 (Q6FFQ0); Acinetobacter baylyi [Aghaie 2008]
- araE (Q1JUP4); Azospirillum brasilense [Park 2017, Son 2017]
- dopDH (Q97UA1); Saccharolobus solfataricus, Saccharolobus solfataricus P2 [Nunn 2010, Brouns 2006]
- LhpG (Q08IB7), Q08IC0, araE (Q1JUP4) (LhpG (Q08IB7): strain ATCC29145; Q08IC0: strain ATCC29145; araE (Q1JUP4): strain ATCC29145); Azospirillum brasilense, Azospirillum brasilense ATCC 29145 [Watanabe 2007]
- PP_3602 (Q88GW5); Pseudomonas putida [Aghaie 2008]

References:
[Schimz 1975] Schimz, K.L.; Kurz, G. Regulation of L-arabinose metabolism in Pseudomonas fluorescens (1975), Biochem. Soc. Trans., 3, 1087-1089.
[Dilworth 1986] Dilworth, M.J.; Arwas, R.; McKay, I.A.; Saroso, S.; Glenn, A.R. Pentose metabolism in Rhizobium leguminosarum MNF300 and in cowpea Rhizobium NGR234 (1986), J. Gen. Microbiol., 132, 2733-2742.
[Adams 1967] Adams, E.; Rosso, G. alpha-Ketoglutaric semialdehyde dehydrogenase of Pseudomonas. Properties of the purified enzyme induced by hydroxyproline and of the glucarate-induced and constitutive enzymes (1967), J. Biol. Chem., 242, 1802-1814.
[Watanabe 2007] Watanabe, S.; Yamada, M.; Ohtsu, I.; Makino, K. alpha-ketoglutaric semialdehyde dehydrogenase isozymes involved in metabolic pathways of D-glucarate, D-galactarate, and hydroxy-L-proline. Molecular and metabolic convergent evolution (2007), J. Biol. Chem., 282, 6685-6695.
[Aghaie 2008] Aghaie, A.; Lechaplais, C.; Sirven, P.; Tricot, S.; Besnard-Gonnet, M.; Muselet, D.; de Berardinis, V.; Kreimeyer, A.; Gyapay, G.; Salanoubat, M.; Perret, A. New Insights into the Alternative D-Glucarate Degradation Pathway (2008), J. Biol. Chem., 283, 15638-15646.
[Nunn 2010] Nunn, C.E.; Johnsen, U.; Schoenheit, P.; Fuhrer, T.; Sauer, U.; Hough, D.W.; Danson, M.J. Metabolism of pentose sugars in the hyperthermophilic archaea Sulfolobus solfataricus and Sulfolobus acidocaldarius (2010), J. Biol. Chem., 285, 33701-33709.
[Brouns 2006] Brouns, S.J.; Walther, J.; Snijders, A.P.; van de Werken, H.J.; Willemen, H.L.; Worm, P.; de Vos, M.G.; Andersson, A.; Lundgren, M.; Mazon, H.F.; van den Heuvel, R.H.; Nilsson, P.; Salmon, L.; de Vos, W.M.; Wright, P.C.; Bernander, R.; van der Oost, J. Identification of the missing links in prokaryotic pentose oxidation pathways: evidence for enzyme recruitment (2006), J. Biol. Chem., 281, 27378-27388.
[Park 2017] Park, Y.S.; Choi, U.J.; Nam, N.H.; Choi, S.J.; Nasir, A.; Lee, S.G.; Kim, K.J.; Jung, G.Y.; Choi, S.; Shim, J.Y.; Park, S.; Yoo, T.H. Engineering an aldehyde dehydrogenase toward its substrates, 3-hydroxypropanal and NAD+, for enhancing the production of 3-hydroxypropionic acid (2017), Sci. Rep., 7, 17155 .
[Son 2017] Son, H.F.; Park, S.; Yoo, T.H.; Jung, G.Y.; Kim, K.J. Structural insights into the production of 3-hydroxypropionic acid by aldehyde dehydrogenase from Azospirillum brasilense (2017), Sci. Rep., 7, 46005 .